# TAF11
Organism: Homo sapiens
Identifier: Q15544
Protein name: Transcription initiation factor TFIID subunit 11

Regulation collected from pathway and interaction resources:
- TAF1 (Transcription initiation factor TFIID subunit 1) acts on TAF11 [HINT, HPRD, PhosphoPoint, Wang; PMID 30442764, 14580349]
- ATM (Serine-protein kinase ATM) acts on TAF11 [SPIKE; PMID 17525332]
- TRIM24 (Transcription intermediary factor 1-alpha) acts on TAF11 [HPRD, PhosphoPoint; PMID 9632676]
- AR (Androgen receptor) regulates transcription of TAF11 [HTRIdb; PMID 20610535]
- E2F4 (Transcription factor E2F4) regulates transcription of TAF11 [HTRIdb; PMID 17531812]
- SATB1 (DNA-binding protein SATB1) induces transcription of TAF11 [SIGNOR; PMID 17343824]
- Binding partners, no direction known: APPBP2 [HuRI, IntAct; PMID 25416956, 32296183]; TAF10 [HINT, HPRD, Wang; PMID 23292512, 33795473, 33958484, 36201575, 38127763, 14580349]; TAF12 [DIP, HINT, HPRD, Wang; PMID 7729427, 30442764, 33795473, 33958484, 33961781, 36201575, 38127763, 14580349]; TAF13 [BioGRID, DIP, HINT, HPRD, Lit-BM-17, SPIKE, Wang; PMID 9695952, 7729427, 29111974, 30442764, 33795473, 33958484, 36201575, 38127763, 17145710]; TAF4 [HINT, HPRD, Wang; PMID 30442764, 33795473, 33958484, 36201575, 38127763, 14580349]; TAF5 [HPRD, Wang; PMID 14580349, 9045704]; TAF6 [HINT, HPRD, Wang; PMID 33795473, 33958484, 36201575, 38127763, 14580349]; TAF9 [HINT, HPRD, Wang; PMID 33795473, 33958484, 36201575, 38127763, 14580349]; TBP [BioGRID, DIP, HINT, HPRD, Wang; PMID 10591645, 8670810, 7729427, 19240132, 29111974, 30442764, 33795473, 9603525]

Intercellular roles and location: intracellular